Reaction: Tyrosine <-> Tyrosine (SABIO-RK)

Arabidopsis thaliana: enzyme, ANT1 (Q9SF09). Source: ANT1, an aromatic and neutral amino acid transporter in Arabidopsis (PMID 11299361).
  Tyrosine => Tyrosine; rate law Michaelis-Menten; recombinant; pH 5; Km(Tyrosine) 0.00024 M, concentration(Tyrosine) 5e-05 to 0.001 M